2,3-dihydroxybenzoylserine (cpd15332) in ModelSEED biochemistry

formula C10H10NO6, charge -1, mass 240.0

BiGG 23dhbzs

Formed in:
- 3 H2O + Enterobactin <=> 3 H+ + 3 2,3-dihydroxybenzoylserine (rxn08421)
- 3 H2O + Fe-enterochlin <=> 3 H+ + Fe+3 + 3 2,3-dihydroxybenzoylserine (rxn08422)
- ferric 2,3-dihydroxybenzoylserine <=> Fe+3 + 2,3-dihydroxybenzoylserine (rxn08480)
Consumed in:
- H2O + 2,3-dihydroxybenzoylserine <=> L-Serine + 2,3-Dihydroxybenzoate (rxn08328)